# Mycolactone C
KEGG compound C21275

[Properties]
* Formula: C44H70O8
* Exact mass: 726.5071
* Mol weight: 727.02

[Pathways]
* Type I polyketide structures (map01052)

[Classification]
* Lipids > PK  Polyketides > PK04 Macrolides and lactone polyketides

[Cross-references]
* PubChem: 318016697
